# Influenza B virus B/Massachusetts/2/2012 BX-51B hemagglutinin antigen (propiolactone inactivated) Drug Metabolism (SMP0129420)

Organism: Homo sapiens
Category: Metabolite Pathway / Metabolic

## Compounds and other labels in the diagram
Amino acids; Antigen; Protein